Organism: Homo sapiens

Ligands in cell-cell communication lists:
- PTN (Pleiotrophin): listed by Baccin 2019 (via LIANA), Cellinker (via LIANA), EMBRACE (via LIANA), LIANA consensus, LRdb, NicheNet v1, NicheNet v2, OmniPath ligrecextra, Ramilowski 2015, iTALK; literature supported; predicted; PMID 16169070, 16713569
- CDH6 (Cadherin-6): listed by ConnectomeDB2025, NicheNet v1; inferred from the human pair; predicted; PMID 29742438
- CDH1 (Cadherin-1): listed by NicheNet v1; predicted
- [this receptor] (Cadherin-10): listed by ConnectomeDB2025; inferred from the human pair; PMID 29742438
- CDH9 (Cadherin-9): listed by NicheNet v1; predicted

Receptor: CDH10
Protein name: Cadherin-10